Candidate Homo sapiens genes, from OCR of the figure and alias matching: HP, OS4, OS6

Caption: Syntenic analysis of genes in the Moso bamboo and rice cytokinin pathway families. Yellow represents Moso bamboo chromosomes, green represents rice chromosomes, and red lines represent homologous gene pairs between species. 1–24 represent chromosome 1—chromosome 24
Paper: Phytohormone Crosstalk of Cytokinin Biosynthesis and Signaling Family Genes in Moso Bamboo (Phyllostachys edulis). Yucong Bai, et al. Int J Mol Sci. 2023 Jul;24(13). PMC10341911, F3
Pathway figure: Syntenic analysis of genes in the Moso bamboo and rice cytokinin pathway families
